MNXR114244: (5-formylfuran-3-yl)methyl phosphate synthase

Reaction: 2 D-glyceraldehyde 3-phosphate (MNXM1372045) = 4-(hydroxymethyl)-2-furancarboxaldehyde phosphate (MNXM9823) + phosphate (MNXM9) + 2 H2O (WATER)
Mass and charge balanced.
Compounds:
- D-glyceraldehyde 3-phosphate (MNXM1372045; chebi:59776), C3H5O6P, charge -2, SMILES O=C[C@H](O)COP(=O)([O-])[O-]
- 4-(hydroxymethyl)-2-furancarboxaldehyde phosphate (MNXM9823; chebi:83407), C6H5O6P, charge -2, SMILES O=CC1=CC(COP(=O)([O-])[O-])=CO1
- phosphate (MNXM9; chebi:43474), HO4P, charge -2, SMILES [H]OP(=O)([O-])[O-]
- H2O (WATER; mnx:WATER), H2O, charge 0, SMILES [H]O[H]
EC numbers: 4.2.3.153 ((5-formylfuran-3-yl)methyl phosphate synthase)

The same reaction in each source database:
- KEGG R10935: (5-Formylfuran-3-yl)methyl phosphate + Orthophosphate + 2 H2O <=> 2 D-Glyceraldehyde 3-phosphate
- MetaCyc RXN-15946: 2 D-glyceraldehyde 3-phosphate => (5-formylfuran-3-yl)methyl phosphate + 2 H2O + phosphate
- Rhea 43536: 2 D-glyceraldehyde 3-phosphate = 4-(hydroxymethyl)-2-furancarboxaldehyde phosphate + phosphate + 2 H2O
- ModelSEED rxn43971: 2 Glyceraldehyde3-phosphate = 2 H2O + Phosphate + 2-furaldehyde phosphate
